A drug

## Properties
- Formula: C10H12N4O4S
- Exact mass: 284.0579
- Mol weight: 284.29

## Efficacy
- Antineoplastic, Antimetabolite

## Class
- Antineoplastic
- DG02018  Antimetabolite
- DG01958  Nucleic acid derivative, antineoplastic

Name of this drug: Thioinosine (JAN)
KEGG drug D01678
Also called: 6-Mercaptopurine riboside (JAN)

## Classification
- Drug groups > Antineoplastic > DG02018  Antimetabolite > DG01958  Nucleic acid derivative, antineoplastic

## Cross-references
- CAS: 574-25-4
- PubChem: 7848741
- ChEBI: 32217
- LigandBox: D01678
- J-GLOBAL: J33.135J
